Equation: 2 3-(4-hydroxyphenyl)pyruvate + 2 ATP = atromentin + 2 AMP + 2 diphosphate + H(+)
Participants:
- 2 x 3-(4-hydroxyphenyl)pyruvate: CHEBI:36242; formula C9H7O4, charge -1; SMILES O=C([O-])C(=O)Cc1ccc(O)cc1
- 2 x ATP [ATP(4−)]: CHEBI:30616; formula C10H12N5O13P3, charge -4; SMILES Nc1ncnc2c1ncn2[C@@H]1O[C@H](COP(=O)([O-])OP(=O)([O-])OP(=O)([O-])[O-])[C@@H](O)[C@H]1O
- atromentin [atromentin(1−)]: CHEBI:149642; formula C18H11O6, charge -1; SMILES O=C1C(O)=C(c2ccc(O)cc2)C(=O)C([O-])=C1c1ccc(O)cc1
- H(+) [hydron]: CHEBI:15378; formula H, charge 1; SMILES [H+]
- 2 x AMP [adenosine 5'-monophosphate(2−)]: CHEBI:456215; formula C10H12N5O7P, charge -2; SMILES Nc1ncnc2c1ncn2[C@@H]1O[C@H](COP(=O)([O-])[O-])[C@@H](O)[C@H]1O
- 2 x diphosphate [diphosphate(3−)]: CHEBI:33019; formula HO7P2, charge -3; SMILES O=P([O-])([O-])OP(=O)([O-])O
Reaction SMILES (left to right): O=C([O-])C(=O)CC1=CC=C(O)C=C1.O=C([O-])C(=O)CC1=CC=C(O)C=C1.NC1=NC=NC2=C1N=CN2[C@@H]1O[C@H](COP(=O)([O-])OP(=O)([O-])OP(=O)([O-])[O-])[C@@H](O)[C@H]1O.NC1=NC=NC2=C1N=CN2[C@@H]1O[C@H](COP(=O)([O-])OP(=O)([O-])OP(=O)([O-])[O-])[C@@H](O)[C@H]1O>>O=C1C(O)=C(C2=CC=C(O)C=C2)C(=O)C([O-])=C1C1=CC=C(O)C=C1.NC1=NC=NC2=C1N=CN2[C@@H]1O[C@H](COP(=O)([O-])[O-])[C@@H](O)[C@H]1O.NC1=NC=NC2=C1N=CN2[C@@H]1O[C@H](COP(=O)([O-])[O-])[C@@H](O)[C@H]1O.O=P([O-])([O-])OP(=O)([O-])O.O=P([O-])([O-])OP(=O)([O-])O.[H+]
Status: approved, chemically balanced.

Enzymes curated in Swiss-Prot (8 proteins, 6 organisms):
- Aspergillus terreus (strain NIH 2624 / FGSC A1156): atrA (Q0CT94; physiological direction left-to-right; experimental; PMID:29305695)
- Aspergillus ustus: ucdA (A0A0C1BUW8; physiological direction left-to-right; experimental; PMID:37607357)
- Paxillus involutus (Brown roll-rim) (Agaricus involutus): invA2 (A0A0S1RUN4; physiological direction left-to-right; experimental; PMID:26496685); invA5 (A0A0S2E7W7; physiological direction left-to-right; experimental; PMID:26496685); invA1 (A0A0S2E7Z1; physiological direction left-to-right; experimental; PMID:26496685)
- Suillus grevillei (Larch bolete) (Boletus elegans): greA (I6NXV7; physiological direction left-to-right; experimental; PMID:22730234)
- Tapinella panuoides (Oyster rollrim mushroom) (Paxillus panuoides): atrA (B7STY1; physiological direction left-to-right; experimental; PMID:18805498)
- Serpula lacrymans var. lacrymans (strain S7.9) (Dry rot fungus): nps3 (F8P1W3; physiological direction left-to-right; curator inference; PMID:27699944)

Literature: PMID:29305695, PMID:26496685, PMID:22730234, PMID:18805498

Enzyme classification: EC 6.4.1.10, atromentin synthase
Cross-references: MetaCyc RXN-15606; KEGG R13505
Rhea entry RHEA:63968.
